Relations of Homo sapiens 4-(trimethylammonio)butanoate in Recon X, through Pathway Commons
The pairs below are inferred automatically from reactions and complexes. Any citations are for those, not for the pair itself.

4-(trimethylammonio)butanoate is produced from 4-trimethylammoniobutanal [PMID 2925663, 8645224, 8786138, 10702312, 30914451].
4-(trimethylammonio)butanoate is used to produce (R)-carnitine [PMID 9753662]; succinate(2-) [PMID 6497835, 9753662, 20599753].
4-(trimethylammonio)butanoate reacts with 2-oxoglutarate(2-) [PMID 6497835, 9753662, 20599753].